Caption: Fat metabolism and storage disease underlying Obesity: Adipose Tissue Lipid Metabolism Pathways
Paper: Nutrigenomics of Obesity: Integrating Genomics, Epigenetics, and Diet–Microbiome Interactions for Precision Nutrition. Anam Farzand, et al. Life (Basel). 2025 Nov;15(11). PMC12653754, F9
Pathway figure: Nutrigenomics of Obesity: Integrating Genomics, Epigenetics, and Diet–Microbiome Interactions for Precision Nutrition
